A drug

Properties
* Component: Ethinylestradiol, Ethynodiol diacetate

Efficacy
* Contraceptive

This drug is Ethinylestradiol and ethynodiol diacetate.
KEGG drug D04460
Also called: Edulen (TN); Zovia (TN)

Classification
* Anatomical Therapeutic Chemical (ATC) classification > G GENITO URINARY SYSTEM AND SEX HORMONES > G03 SEX HORMONES AND MODULATORS OF THE GENITAL SYSTEM > G03A HORMONAL CONTRACEPTIVES FOR SYSTEMIC USE > G03AA Progestogens and estrogens, fixed combinations > G03AA01 Etynodiol and ethinylestradiol
* Anatomical Therapeutic Chemical (ATC) classification > G GENITO URINARY SYSTEM AND SEX HORMONES > G03 SEX HORMONES AND MODULATORS OF THE GENITAL SYSTEM > G03F PROGESTOGENS AND ESTROGENS IN COMBINATION > G03FA Progestogens and estrogens, fixed combinations > G03FA06 Etynodiol and estrogen
* USP drug classification > Contraceptives > Oral Contraceptives Combinations > Ethinyl Estradiol/ Ethynodiol Diacetate

Comment
* Combination of estrogen and progestin
* ATC code: G03AA01 G03FA06
* Product: D04460<US>

Cross-references
* PubChem: 17398114
